Type: synthetic organic

Targets:
1. protein kinase C delta [PRKCD] (inhibitor, inhibition; pIC50 5.3; human; PMID 34355886)
2. protein kinase C theta [PRKCQ] (inhibitor, inhibition; pIC50 8.1; human; PMID 34355886)

Ligand: CC-90005